Fluvastatin
organism not stated, Comparative Toxicogenomics Database, MeSH D000077340

Fluvastatin results in decreased activity of protein:
- CYP2C9 (PMID 10197301)
- HMGCR (PMID 11335104)

Fluvastatin results in increased expression of mRNA:
- LDLR (PMID 9703316)

Interactions in context:
- Fluvastatin inhibits the reaction [Cholesterol, LDL results in increased susceptibility to AGT protein alternative form] (PMID 16618834)
